Compound: Prenol
KEGG compound C01390
Also called: Prenyl alcohol; 3-Methyl-2-buten-1-ol

[Properties]
  Formula: C5H10O
  Exact mass: 86.0732
  Mol weight: 86.13

[Reactions]
  Prenol + ATP <=> Dimethylallyl phosphate + ADP (R12897, EC 2.7.1.-)

[Pathways]
  Riboflavin metabolism (map00740)

[Classification]
  Lipids > FA  Fatty acyls > FA05 Fatty alcohols

[Cross-references]
  CAS: 556-82-1
  PubChem: 4583
  ChEBI: 16019
  LIPIDMAPS: LMFA05000106
  PDB-CCD: P1W[PDBj]
  J-GLOBAL: J11.528B
